Pyrroline-5-carboxylate reductase 1, mitochondrial (gene PYCR1, UniProt P32322, HMDBP00303, locus 17q25.3); also called P5C reductase 1, P5CR 1

Organism: Homo sapiens
EC: 1.5.1.2
Location: Mitochondrion
General function: Involved in oxidoreductase activity
Specific function: Housekeeping enzyme that catalyzes the last step in proline biosynthesis. Can utilize both NAD and NADP, but has higher affinity for NAD. Involved in the cellular response to oxidative stress.
Domains: F420_oxidored (PF03807)

Reactions:
reaction R01248 (experimental data)
reaction R01251 (experimental data)
reaction R03291 (experimental data)
reaction R03293 (experimental data)

Associated metabolites:
NAD; L-Proline (PMID 17536821, 16874462, 16600630); NADP; NADPH; 4-Hydroxyproline; Pyrroline hydroxycarboxylic acid; NADH; 1-Pyrroline-5-carboxylic acid; Hydrogen Ion

Pathways:
Arginine and proline metabolism (map00330); L-proline biosynthesis

Gene Ontology:
Biological process: L-proline biosynthetic process; cellular nitrogen compound metabolic process; cellular response to oxidative stress; proline biosynthetic process
Cellular component: mitochondrial matrix
Function: pyrroline-5-carboxylate reductase activity; oxidoreductase activity, acting on the ch-nh group of donors, nad or nadp as acceptor; oxidoreductase activity; catalytic activity; oxidoreductase activity, acting on the ch-nh group of donors; binding
Molecular function: pyrroline-5-carboxylate reductase activity; nucleotide binding
Process: oxidation reduction; cellular metabolic process; cellular amino acid and derivative metabolic process; metabolic process; cellular amino acid metabolic process; glutamine family amino acid metabolic process; proline metabolic process; proline biosynthetic process

References:
PMID 15489334, PMID 1730675, PMID 19648921, PMID 16730026, PMID 19576563